Organism: Homo sapiens
Source: DisGeNet, disease

Members (38):
- ABRA, ACTC1, ADRB1, ADRB2, ALMS1, ATM, CD36, CSF3, CSRNP1, DMD, EGFR, FAS, FASLG, FASN, GPX1, ITGB1, LMNA, MYH6, MYH7, NKX2-5, NPPA, NPPB, NR3C2, PSEN1, PSEN2, RAC1, RAF1, RENBP, SDHA, SIK1, SLC22A5, SOD2, TMPO, TNNI3, TNNT2, TTN, UCP1, WDR12

Category: Cardiomyopathy, Familial Idiopathic